ACP3 (Homo sapiens): relations recorded in HumanCyc
These relations were computed from reaction records, so a cited paper may support only one of the underlying steps.

ACP3 catalyses a step that precedes the step catalysed by SULT1C3; SULT1E1.
ACP3 controls consumption of phosphate monoester.
ACP3 controls production of alcohol.